IPO7 (Homo sapiens): relations recorded in Comparative Toxicogenomics Database
Pathway Commons computed the links between genes from records about chemicals. Many just mean that two genes share a chemical or a treatment in the cited papers.

IPO7 has its expression controlled by FGF2 [PMID 37664457]; INS [PMID 28628672].
IPO7 has its state changed by AQP7 [PMID 11972053, 32406909]; AQP9 [PMID 11972053, 19341753, 32406909]; AS3MT [PMID 28537708, 32406909]; CTSL [PMID 23968587, 32406909]; GSTO1 [PMID 16930657, 32406909]; OGA; PNP [PMID 12928150, 19248796, 32406909]; SLCO1B1 [PMID 16479312, 32406909].
IPO7 is affected by 1-chloro-2,4-dinitrobenzene; 1-nitropyrene [PMID 19041380]; 2-methylcholine [PMID 21179406]; 3-isobutyl-1-methyl-7H-xanthine [PMID 28628672]; 4,4'-sulfonyldiphenol [PMID 31601247, 34186270]; Bisphenol B [PMID 34186270]; CGP 52608 [PMID 28238834]; Cuprizon [PMID 34122009]; Delta(9)-tetrahydrocannabinol [PMID 18454173]; Resveratrol [PMID 23557933]; aflatoxin B1 [PMID 27153756]; aflatoxin M1 [PMID 30928695]; aristolochic acid A [PMID 33212167]; arsenite(3-) [PMID 32406909]; benzo[a]pyrene [PMID 22316170]; benzo[a]pyrene diol epoxide I [PMID 19150397]; benzo[e]pyrene [PMID 30157460]; bisphenol A [PMID 28628672, 31601247]; bisphenol F [PMID 34186270]; cadmium dichloride [PMID 26472689]; calcitriol [PMID 16847355]; cannabidiol [PMID 34122009]; cisplatin [PMID 21858171]; dexamethasone [PMID 28628672]; dicrotophos [PMID 28302478].
IPO7 is affected by diethylstilbestrol [PMID 36621641]; enzyme inhibitor [PMID 23301498]; fulvestrant [PMID 31601247]; hydrogen peroxide [PMID 20044591]; indometacin [PMID 28628672]; ivermectin [PMID 32959892]; ketoconazole [PMID 36621641]; menadione [PMID 20044591]; methapyrilene [PMID 30157460]; methyl methanesulfonate [PMID 23649840]; paracetamol [PMID 21420995]; piroxicam [PMID 21858171]; polychlorobiphenyl [PMID 21334430]; ribonucleotide; sodium arsenite [PMID 30528433]; titanium dioxide [PMID 30910687]; valproic acid [PMID 23179753, 27188386].
IPO7 is in a complex with G3BP1; RORA.